Pathway: phosphatidylglycerol biosynthesis
Organism: Wigglesworthia glossinidia brevipalpis

Class: Phospholipid metabolism

Sub-pathway: phosphatidylglycerol from CDP-diacylglycerol
Step 1 of 2: CDP-diacylglycerol--glycerol-3-phosphate 3-phosphatidyltransferase, gene pgsA (WIGBR3150), UniProt Q8D2N9, EC 2.7.8.5
  a CDP-1,2-diacyl-sn-glycerol + sn-glycerol 3-phosphate = a 1,2-diacyl-sn-glycero-3-phospho-(1'-sn-glycero-3'-phosphate) + CMP + H(+) [RHEA:12593]
  Location: Cell inner membrane; Multi-pass membrane protein
  Function: Catalyzes the conversion of cytidine diphosphate diacylglycerol (CDP-DG) and glycerol 3-phosphate into phosphatidylglycerol. Essential for the synthesis of anionic phospholipids, thereby playing a role in balancing the ratio of zwitterionic and anionic phospholipids, which is thought to be important for normal membrane function.
  Evidence for the pathway: by sequence model
